MNXR177542: RXN-9669.c

Reaction: a reduced two electron carrier (MNXM36) + a (9Z)-octadecenoyl-containing glycerolipid (MNXM65474) + O2 (MNXM735438) = Linoleoyl-[glycerolipid] (MNXM8846) + Acceptor (MNXM8975) + 2 H2O (WATER)
Not balanced or not checked.
EC numbers: 1.14.19.6 (acyl-CoA (9+3)-desaturase)

The same reaction in each source database:
- ModelSEED rxn25758 (RXN-9669.c): O2 + Donor-H2 + Oleoyl-groups = 2 H2O + Acceptor + Linoleoyl-groups
- ModelSEED rxn25759 (RXN-9669.d): O2 + Donor-H2 + Oleoyl-groups = 2 H2O + Acceptor + Linoleoyl-groups
- ModelSEED rxn25760 (RXN-9669.r): O2 + Donor-H2 + Oleoyl-groups = 2 H2O + Acceptor + Linoleoyl-groups
